QX-314
Rattus norvegicus, Comparative Toxicogenomics Database, MeSH C012647

Effects on cell and tissue processes:
- Bicuculline inhibits the reaction [QX-314 results in increased inhibitory postsynaptic potential], in Corpus Striatum, Neurons (PMID 8105549)
- QX-314 results in increased inhibitory postsynaptic potential, in Corpus Striatum, Neurons (PMID 8105549)
